Relations of Homo sapiens HLA-F in Comparative Toxicogenomics Database, through Pathway Commons
This database curates links between chemicals and genes. Its gene-to-gene pairs are inferred by rule, often only because both genes are linked to the same chemical, so the cited papers may not show a direct effect.

HLA-F has its expression controlled by NOG [PMID 27188386].
HLA-F is affected by 17beta-estradiol [PMID 19619570, 21185374]; 2,3,7,8-tetrachlorodibenzodioxine [PMID 19619570]; 5-fluorouracil [PMID 16101138]; Arsenic Trioxide [PMID 15725085, 19128835]; Copper [PMID 24690739]; Repaglinide [PMID 25811541]; Resveratrol [PMID 17257620, 23557933]; S-(1,2-dichlorovinyl)-L-cysteine [PMID 35811015]; Selenium [PMID 19244175]; aldehyde [PMID 25014914]; all-trans-retinoic acid [PMID 16054129, 33167477]; amphotericin B [PMID 20849824]; benzo[a]pyrene [PMID 27901495]; bisphenol A [PMID 31601247]; butanal [PMID 26079696]; cadmium atom [PMID 24376830]; cefotaxime [PMID 25811541]; cisplatin [PMID 20849824, 27392435]; cyclophosphamide [PMID 20849824]; dicrotophos [PMID 28302478]; disulfiram [PMID 24690739]; diuron [PMID 35967413]; dorsomorphin [PMID 27188386]; entinostat [PMID 27188386]; fulvestrant [PMID 31601247].
HLA-F is affected by gefitinib [PMID 25811541]; hydrochlorothiazide [PMID 25811541]; isotretinoin [PMID 20436886]; mifepristone [PMID 22490650]; minocycline [PMID 25811541]; nickel sulfate [PMID 22714537]; ochratoxin A [PMID 29098329]; paracetamol [PMID 22230336]; pentanal [PMID 26079696]; pinostrobin [PMID 37777166]; potassium chromate [PMID 22714537]; progesterone [PMID 22490650]; propanal [PMID 26079696]; saquinavir [PMID 25811541]; silicon dioxide [PMID 25351596]; simvastatin [PMID 25811541]; sodium arsenite [PMID 25879800, 29301061]; trichostatin A [PMID 27188386]; valproic acid [PMID 19101580, 23179753, 24935251, 25979313, 26272509, 27188386 and 1 more]; vorinostat [PMID 27188386]; zoledronic acid [PMID 24714768].